Clobazam
organism not stated, Comparative Toxicogenomics Database, MeSH D000078306

Interactions in context:
- CYP2B6 protein results in increased metabolism of Clobazam (PMID 28243904)
- [CYP2B6 protein results in increased metabolism of Clobazam] which results in increased chemical synthesis of N-desmethylclobazam (PMID 28243904)
- CYP2C18 protein results in increased metabolism of Clobazam (PMID 28243904)
- CYP2C19 protein results in increased metabolism of Clobazam (PMID 28243904)
- [CYP2C19 protein results in increased metabolism of Clobazam] which results in increased chemical synthesis of N-desmethylclobazam (PMID 28243904)
- CYP3A4 protein results in increased metabolism of Clobazam (PMID 28243904)
- [CYP3A4 protein results in increased metabolism of Clobazam] which results in increased chemical synthesis of N-desmethylclobazam (PMID 28243904)
